Equation: (Z)-phenyl-N-(sulfonatooxy)methanimidothioate = benzyl thiocyanate + sulfate
Left side:
- (Z)-phenyl-N-(sulfonatooxy)methanimidothioate: CHEBI:183061; formula C8H7NO4S2, charge -2; SMILES O=S(=O)([O-])O/N=C(\[S-])Cc1ccccc1
Right side:
- benzyl thiocyanate: CHEBI:16017; formula C8H7NS, charge 0; SMILES N#CSCc1ccccc1
- sulfate: CHEBI:16189; formula O4S, charge -2; SMILES O=S(=O)([O-])[O-]
Reaction SMILES (left to right): O=S(=O)([O-])O/N=C(\[S-])CC1=CC=CC=C1>>N#CSCC1=CC=CC=C1.O=S(=O)([O-])[O-]
Status: approved, chemically balanced.

Enzymes curated in Swiss-Prot (1 proteins, 1 organisms):
- Lepidium sativum (Garden cress): TFP (A1XLE2; experimental; PMID:17139450)

Literature: PMID:17139450

Enzyme classification: EC 4.8.1.7, phenyl-N-(sulfonatooxy)methanimidothioate sulfolyase
Cross-references: MetaCyc RXN-12026; KEGG R13132
Rhea entry RHEA:69312.
